Native and engineered biosynthetic pathway for phytocannabionids in C
The Biochemistry of Phytocannabinoids and Metabolic Engineering of Their Production in Heterologous Systems. Kaitlyn Blatt-Janmaat, et al. Int J Mol Sci. 2021 Mar;22(5):2454. PMC7957758, F2

The native and engineered biosynthetic pathway for phytocannabionids in C. sativa. Enzymes in italics are mutant enzymes. The abbreviations are listed as follows. The cannabinoid pathway: TKS, tetraketide synthase; OAC, olivetolic acid synthase; PKS, polyketide synthase; NphB, naphterpin biosynthetic cluster gene B; PT, prenyltransferase; THCAS, tetrahydrocannabinolic acid synthase; CBDAS, cannabidiolic acid synthase; CBCAS, cannabichromenic acid synthase. MVA pathway: mvaE, acetoacetyl-CoA thiolase/HMG-CoA reductase; mvaS, HMG-CoA synthase; ERG12, mevalonate kinase; ERG8, phosphomevalonate kinase; ERG19, diphosphomevalonate decarboxylase; IDI1 isopentenyl diphosphate:dimethylallyl diphosphate isomerase; ERG20, farnesyl pyrophosphate synthetase. MEP pathway: DXS, deoxyxylulose 5-phosphate synthase; DXR, deoxyxylulose 5-phosphate reductoisomerase; IspD, 4-diphosphocytidyl-2-C-methylerythritol (CDP-ME) synthase; IspE, CDP-ME kinase; IspF, 2-C-methyl-D-erythritol 2,4-cyclodiphosphate synthase; IspG, (E)-4-Hydroxy-3-methyl-but-2-enyl pyrophosphate (HMB-PP) synthase; IspH, HMB-PP reductase. Fatty acid biosynthesis: BktB, β-keto thiolase; ACC, acetyl CoA carboxylase; MCT1: malonyl CoA-acyl carrier protein transacylase; HBD/PaaH1, β-hydroxybutyryl-CoA de-hydrogenase; CRT: 3-hydroxybutyryl-CoA dehydratase; Ter, trans-enoyl-CoA reductase; FAA2, Long-chain-fatty-acid--CoA ligase 2; KmTES1, Kluyveromyces marxianus acyl-CoA thioesterase; AAE: acyl activating enzyme. Species abbreviations: Cs, Cannabis sativa; St, Streptomyces strain CL109; Di, Dictyostelium discoideum; Ef, Enterococcus faecalis; Re, Ralstonia eutropha; Ca, Clostridium acetobutylicum; Td, Treponema denticola; Sc, Saccharomyces cerevisiae; Km, Kluyveromyces marxianus.
